Relations of Homo sapiens PCDHA12 in Comparative Toxicogenomics Database, through Pathway Commons

PCDHA12 is affected by aflatoxin B1 [PMID 27153756]; benzo[a]pyrene [PMID 27901495]; cisplatin [PMID 27392435]; ethylparaben [PMID 37690743]; propanal [PMID 26079696]; triclosan [PMID 30510588]; valproic acid [PMID 29154799].